Relations of Homo sapiens TM2D1 in Comparative Toxicogenomics Database, through Pathway Commons
This database curates links between chemicals and genes. Its gene-to-gene pairs are inferred by rule, often only because both genes are linked to the same chemical, so the cited papers may not show a direct effect.

TM2D1 has its expression controlled by INS [PMID 28628672].
TM2D1 is affected by 3-isobutyl-1-methyl-7H-xanthine [PMID 28628672]; 4,4'-sulfonyldiphenol [PMID 31601247]; 5-aza-2'-deoxycytidine [PMID 23300844]; Aroclor 1254 [PMID 16934159]; Arsenic [PMID 25304211]; Lactic Acid [PMID 30851411]; Mercury [PMID 16823088]; Selenium [PMID 19244175]; Vincristine [PMID 23649840]; bisphenol A [PMID 28628672]; cisplatin [PMID 23300844]; dexamethasone [PMID 28628672]; dicrotophos [PMID 28302478]; diethylstilbestrol [PMID 36621641]; indometacin [PMID 28628672]; methylmercury chloride [PMID 23179753]; sarin [PMID 19522546]; valproic acid [PMID 23179753, 27188386, 29154799].